Ortholog: enediyne biosynthesis protein CalE5
KEGG ortholog K21172
Symbol: calE5

## Pathways
  Biosynthesis of enediyne antibiotics (map01059)
  Metabolic pathways (map01100)
  Biosynthesis of secondary metabolites (map01110)

## Modules
  10-membered enediyne core biosynthesis, malonyl-CoA => 3-hydroxyhexadeca-4,6,8,10,12,14-hexaenoyl-ACP => 10-membered enediyne core (M00825)

## Functional classification
  KEGG Orthology (KO) > Brite Hierarchies > Protein families: metabolism > Polyketide biosynthesis proteins
  Polyketide biosynthesis proteins > Polyketide tailoring proteins > Others

## References
  Ahlert J et al. The calicheamicin gene cluster and its iterative type I enediyne PKS. Science 297:1173-6 (2002) PMID:12183629
